Organism: Homo sapiens
Source: HGNC, mainclass

Members (2):
MCTP1, MCTP2

Category: Multiple C2 and transmembrane domain containing